Reaction: 1,2-Diacyl-sn-glycerol(16:1(9Z)/20:5(5Z,8Z,11Z,14Z,17Z)) + Phosphatidylcholine(18:1(9Z)/18:3(6Z,9Z,12Z)) = 1-18:1(9Z)-2-lysophosphatidylcholine + Triacylglycerol (16:1(9Z)/20:5(5Z,8Z,11Z,14Z,17Z)/18:3(6Z,9Z,12Z))
Not balanced or not checked.

The same reaction in each source database:
- BiGG: 1-18:1(9Z)-2-lysophosphatidylcholine + Triacylglycerol (16:1(9Z)/20:5(5Z,8Z,11Z,14Z,17Z)/18:3(6Z,9Z,12Z)) = 1,2-Diacyl-sn-glycerol(16:1(9Z)/20:5(5Z,8Z,11Z,14Z,17Z)) + Phosphatidylcholine(18:1(9Z)/18:3(6Z,9Z,12Z))

Names: Phospholipid: diacylglycerol acyltransferase (16:1(9Z)/20:5(5Z,8Z,11Z,14Z,17Z)/18:3(6Z,9Z,12Z))

Source identifiers: BiGG PLDAGAT_HDE_EPA_GLNA_PC_6_c
MetaNetX MNXR161281
